Kinetic measurements of one enzymatic reaction (part 4 of 6)
Oryctolagus cuniculus: 6-phosphofructokinase (EC 2.7.1.11), PFKM (P00511). Source: Regulatory mechanisms in carbohydrate metabolism. VII. Hexokinase and phosphofructokinase (PMID 4221248).
  D-Fructose 6-phosphate + ATP => ADP + D-Fructose 1,6-bisphosphate; tissue muscle; activated by NH4+; rate law Activation; pH 8; concentration(NH4+) 0 to 0.0009 M, Km(NH4+) 0 to 0.0002 M, concentration(D-Fructose 6-phosphate) 0.0015 M, concentration(ATP) 0.001 M
Oryctolagus cuniculus: 6-phosphofructokinase (EC 2.7.1.11), PFKM (P00511). Source: Modulation of the kinetic properties of phosphofructokinase by ammonium ions (PMID 4251852).
  ATP + D-Fructose 6-phosphate => ADP + D-Fructose 1,6-bisphosphate; tissue skeletal muscle; rate law Michaelis-Menten; pH 7.2, 28 °C; Km(ATP) 3.1e-05 M, concentration(D-Fructose 6-phosphate) 0.0001 M, Vmax 0.0003667 mol s^-1 g^-1, concentration(ATP) 0 to 0.00019 M
  D-Fructose 6-phosphate + ATP => ADP + D-Fructose 1,6-bisphosphate; tissue skeletal muscle; activated by NH4+; rate law Substrate inhibition; pH 7.2, 28 °C; Ki(ATP) 0.00039 M, concentration(ATP) 0.0002 to 0.0009 M, concentration(D-Fructose 6-phosphate) 0.0001 M, concentration(NH4+) 0.0002 M
  D-Fructose 6-phosphate + ATP => D-Fructose 1,6-bisphosphate + ADP; tissue skeletal muscle; activated by NH4+; rate law Michaelis-Menten; pH 7.2, 28 °C; concentration(ATP) 0 to 0.019 M, concentration(D-Fructose 6-phosphate) 0.0001 M, Vmax 0.001083 mol s^-1 g^-1, concentration(NH4+) 0.002 M, Km(ATP) 1.3e-05 M
  ATP + D-Fructose 6-phosphate => D-Fructose 1,6-bisphosphate + ADP; tissue skeletal muscle; activated by NH4+; rate law Hill Cooperativity; pH 7.2, 28 °C; concentration(ATP) 0.0005 M, Vmax 0.001117 mol s^-1 g^-1, Hill coefficient(D-Fructose 6-phosphate) 3.9, S_half(D-Fructose 6-phosphate) 4e-05 M, concentration(D-Fructose 6-phosphate) 0 to 0.0009 M, concentration(NH4+) 0.002 M
  D-Fructose 6-phosphate + ATP => ADP + D-Fructose 1,6-bisphosphate; tissue skeletal muscle; activated by NH4+; rate law Hill Cooperativity; pH 7.2, 28 °C; concentration(D-Fructose 6-phosphate) 0 to 0.0009 M, Hill coefficient(D-Fructose 6-phosphate) 3.7, concentration(NH4+) 0.0002 M, S_half(D-Fructose 6-phosphate) 7e-05 M, concentration(ATP) 0.0005 M, Vmax 0.0008667 mol s^-1 g^-1
  ATP + D-Fructose 6-phosphate => D-Fructose 1,6-bisphosphate + ADP; tissue skeletal muscle; activated by NH4+; rate law Hill Cooperativity; pH 7.2, 28 °C; Hill coefficient(D-Fructose 6-phosphate) 4.2, Vmax 0.0007167 mol s^-1 g^-1, concentration(ATP) 0.0005 M, concentration(NH4+) 0.0001 M, S_half(D-Fructose 6-phosphate) 0.0001 M, concentration(D-Fructose 6-phosphate) 0 to 0.0009 M
  D-Fructose 6-phosphate + ATP => D-Fructose 1,6-bisphosphate + ADP; tissue skeletal muscle; rate law Hill Cooperativity; pH 7.2, 28 °C; concentration(D-Fructose 6-phosphate) 0 to 0.0009 M, Hill coefficient(D-Fructose 6-phosphate) 4.2, S_half(D-Fructose 6-phosphate) 0.00034 M, concentration(ATP) 0.0005 M, Vmax 0.0004 mol s^-1 g^-1
  D-Fructose 6-phosphate + ATP => D-Fructose 1,6-bisphosphate + ADP; tissue skeletal muscle; rate law Substrate inhibition; pH 7.2, 28 °C; Ki(ATP) 0.00031 M, concentration(ATP) 0.0002 to 0.0009 M, concentration(D-Fructose 6-phosphate) 0.0001 M
  ATP + D-Fructose 6-phosphate => ADP + D-Fructose 1,6-bisphosphate; tissue skeletal muscle; activated by NH4+; rate law Michaelis-Menten; pH 7.2, 28 °C; concentration(ATP) 0.0002 to 0.0009 M, Vmax 0.0006333 mol s^-1 g^-1, Km(ATP) 1.5e-05 M, concentration(NH4+) 0.0002 M, concentration(D-Fructose 6-phosphate) 0.0001 M
Oryctolagus cuniculus: 6-phosphofructokinase (EC 2.7.1.11), PFKM (P00511). Source: Sedoheptulose-7-phosphate kinase activity of phosphofructokinase from the different tissues of rabbit (PMID 4272358).
  D-Fructose 6-phosphate + ATP => ADP + D-Fructose 1,6-bisphosphate; tissue muscle; cofactor Mg2+; concentration(ATP) 0.0001 M, S_half(D-Fructose 6-phosphate) 6.3e-05 M, concentration(Mg2+) 0.003 M, concentration(D-Fructose 6-phosphate) 0 to 0.005 M
  ATP + D-Fructose 6-phosphate => ADP + D-Fructose 1,6-bisphosphate; tissue muscle; cofactor Mg2+; S_half(D-Fructose 6-phosphate) 9.7e-05 M, concentration(ATP) 0.0001 M, concentration(D-Fructose 6-phosphate) 0 to 0.005 M, concentration(Mg2+) 0.003 M
  D-Fructose 6-phosphate + ATP => ADP + D-Fructose 1,6-bisphosphate; tissue muscle; cofactor Mg2+; S_half(D-Fructose 6-phosphate) 0.00021 M, concentration(Mg2+) 0.003 M, concentration(D-Fructose 6-phosphate) 0 to 0.005 M, concentration(ATP) 0.001 M
  ATP + D-Fructose 6-phosphate => ADP + D-Fructose 1,6-bisphosphate; tissue muscle; activated by Ammonium sulfate, Phosphate, AMP; cofactor Mg2+; rate law Michaelis-Menten; pH 7.5, 25 °C; concentration(AMP) 0.000185 M, concentration(Mg2+) 0.003 M, concentration(Phosphate) 0.0025 M, concentration(D-Fructose 6-phosphate) 0 to 0.005 M, Km(D-Fructose 6-phosphate) 5.5e-05 M, concentration(ATP) 0.001 M, concentration(Ammonium sulfate) 0.005 M
Oryctolagus cuniculus: 6-phosphofructokinase (EC 2.7.1.11), PFKM (P00511). Source: The fructose 6-phosphate site of phosphofructokinase. I. Tautomeric and anomeric specificity (PMID 4278316).
  ATP + D-Fructose 6-phosphate => ADP + D-Fructose 1,6-bisphosphate; tissue skeletal muscle; rate law Michaelis-Menten; pH 7.8, 28 °C; concentration(ATP) 0.001 M, Km(D-Fructose 6-phosphate) 4.3e-05 ± 8e-06 M, concentration(D-Fructose 6-phosphate) 7e-05 to 0.0008 M, Vmax 0.003617 ± 0.00025 mol s^-1 g^-1
  ATP + D-Fructose 6-phosphate => D-Fructose 1,6-bisphosphate + ADP; tissue skeletal muscle; inhibited by 2,5-Anhydro-D-glucitol 6-phosphate; rate law Competitive inhibition; pH 7.8, 28 °C; concentration(D-Fructose 6-phosphate) 2.3e-05 to 4.6e-05 M, concentration(ATP) 0.001 M, concentration(2,5-Anhydro-D-glucitol 6-phosphate) 0.00015 to 0.001 M, Ki(2,5-Anhydro-D-glucitol 6-phosphate) 0.00034 ± 7e-05 M
Pichia pastoris: 6-phosphofructokinase (EC 2.7.1.11), PFK3 (A7MAS3), PFK1 (Q8NJU8). Source: 6-phosphofructokinase from Pichia pastoris: purification, kinetic and molecular characterization of the enzyme (PMID 12125050).
  ATP + D-Fructose 6-phosphate => ADP + D-Fructose 1,6-bisphosphate; cofactor Mg2+; rate law Hill Cooperativity; pH 6.6, 25 °C; S_half(D-Fructose 6-phosphate) 0.006971 ± 0.000188 M, Hill coefficient(D-Fructose 6-phosphate) 2.25 ± 0.08, concentration(D-Fructose 6-phosphate) 0 to 0.014 M, Vmax 6.102e-05 ± 1.533e-06 M s^-1, concentration(ATP) 0.003 M
  D-Fructose 6-phosphate + ATP => D-Fructose 1,6-bisphosphate + ADP; activated by AMP; cofactor Mg2+; rate law Hill Cooperativity; pH 6.6, 25 °C; concentration(AMP) 0.001 M, S_half(D-Fructose 6-phosphate) 0.000435 ± 1.5e-05 M, concentration(D-Fructose 6-phosphate) 0 to 0.014 M, Vmax 9.417e-05 ± 7.5e-07 M s^-1, concentration(ATP) 0.003 M, Hill coefficient(D-Fructose 6-phosphate) 1.13 ± 0.04
  ATP + D-Fructose 6-phosphate => D-Fructose 1,6-bisphosphate + ADP; activated by D-Fructose 2,6-bisphosphate; cofactor Mg2+; rate law Hill Cooperativity; pH 6.6, 25 °C; concentration(D-Fructose 2,6-bisphosphate) 0.0001 M, concentration(ATP) 0.003 M, Hill coefficient(D-Fructose 6-phosphate) 1.12 ± 0.04, concentration(D-Fructose 6-phosphate) 0 to 0.014 M, S_half(D-Fructose 6-phosphate) 0.000645 ± 1.9e-05 M, Vmax 9.137e-05 ± 8.833e-07 M s^-1
  D-Fructose 6-phosphate + ATP => D-Fructose 1,6-bisphosphate + ADP; cofactor Mg2+; Association constant(ATP) 2.4e-05 ± 7e-06 M, Association constant(ATP) 0.01741 ± 0.00309 M, concentration(ATP) 0 to 0.001 M, unknown 7.168e-05 ± 1.645e-05 M s^-1, Association constant(ATP) 1.2e-05 ± 3e-06 M, concentration(D-Fructose 6-phosphate) 0.0003 M, Vmax 0.0001067 M s^-1
  ATP + D-Fructose 6-phosphate => D-Fructose 1,6-bisphosphate + ADP; activated by AMP; cofactor Mg2+; Vmax 0.0001067 M s^-1, concentration(AMP) 0.001 M, concentration(D-Fructose 6-phosphate) 0.0003 M, concentration(ATP) 0 to 0.001 M, unknown 5.333e-07 ± 4e-07 M s^-1, Association constant(ATP) 2e-05 ± 1e-06 M, Association constant(ATP) 0.03811 ± 0.00657 M, Association constant(ATP) 2.9e-05 ± 2.3e-05 M
  D-Fructose 6-phosphate + ATP => D-Fructose 1,6-bisphosphate + ADP; activated by D-Fructose 2,6-bisphosphate; cofactor Mg2+; concentration(D-Fructose 6-phosphate) 0.0003 M, Association constant(ATP) 5.5e-05 ± 1e-05 M, concentration(D-Fructose 2,6-bisphosphate) 0.0001 M, Vmax 0.0001067 M s^-1, Association constant(ATP) 0.033 ± 0.0045 M, concentration(ATP) 0 to 0.001 M, Association constant(ATP) 1.2e-05 ± 1e-06 M, unknown 9.5e-07 ± 1.667e-07 M s^-1
  ATP + D-Fructose 6-phosphate => D-Fructose 1,6-bisphosphate + ADP; activated by AMP; cofactor Mg2+; rate law Hill Cooperativity; pH 6.6, 25 °C; S_half(AMP) 0.000656 ± 2.2e-05 M, Vmax 8.333e-07 ± 5.5e-07 M s^-1, Hill coefficient(AMP) 1.17 ± 0.04, concentration(ATP) 0.003 M, concentration(D-Fructose 6-phosphate) 0.0003 M, concentration(AMP) 0 to 0.005 M, Vmax 6.05e-05 ± 9.167e-07 M s^-1
  ATP + D-Fructose 6-phosphate => D-Fructose 1,6-bisphosphate + ADP; activated by D-Fructose 2,6-bisphosphate; cofactor Mg2+; rate law Hill Cooperativity; pH 6.6, 25 °C; concentration(ATP) 0.003 M, concentration(D-Fructose 6-phosphate) 0.0003 M, concentration(D-Fructose 2,6-bisphosphate) 0 to 0.0004 M, Hill coefficient(D-Fructose 2,6-bisphosphate) 1.29 ± 0.06, Vmax 3.518e-05 ± 5.167e-07 M s^-1, Vmax 8.667e-07 ± 4.667e-07 M s^-1, S_half(D-Fructose 2,6-bisphosphate) 4e-05 ± 1e-06 M
Plasmodium falciparum: 6-phosphofructokinase (EC 2.7.1.11). Source: Construction and validation of a detailed kinetic model of glycolysis in Plasmodium falciparum (PMID 25693925).
  D-Fructose 6-phosphate + ATP => D-Fructose 1,6-bisphosphate + ADP; Kd(D-Fructose 1,6-bisphosphate) 0.003626 M, Kd(D-Fructose 6-phosphate) 0.001095 M, Kd(ATP) 0.0007862 M, Kd(ADP) 0.0007418 M, Vmax 0.006833 M s^-1
Pseudomonas doudoroffii: 6-phosphofructokinase (EC 2.7.1.11). Source: Catabolism of D-fructose and D-ribose by Pseudomonas doudoroffii. II. Properties of 1-phosphofructokinase and 6-phosphofructokinase (PMID 242298).
  ATP + D-Fructose 6-phosphate => D-Fructose 1,6-bisphosphate + ADP; concentration(ATP) 5e-05 to 0.002 M, Km(ATP) 0.000143 M, concentration(D-Fructose 6-phosphate) 0.001 M
  D-Fructose 6-phosphate + ATP => D-Fructose 1,6-bisphosphate + ADP; S_half(D-Fructose 6-phosphate) 0.00018 M, concentration(ATP) 0.001 M, concentration(D-Fructose 6-phosphate) 1e-05 to 0.002 M
  ATP + D-Fructose 6-phosphate => ADP + D-Fructose 1,6-bisphosphate; concentration(D-Fructose 6-phosphate) 1e-05 to 0.001 M, concentration(ATP) 0.001 M, concentration(ADP) 0.001 M, S_half(D-Fructose 6-phosphate) 4e-05 M
  ATP + D-Fructose 6-phosphate => D-Fructose 1,6-bisphosphate + ADP; inhibited by Phosphoenolpyruvate; S_half(D-Fructose 6-phosphate) 0.00046 M, concentration(D-Fructose 6-phosphate) 1e-05 to 0.002 M, concentration(ATP) 0.001 M, concentration(Phosphoenolpyruvate) 0.0001 M
Rattus norvegicus: 6-phosphofructokinase (EC 2.7.1.11).
  D-Fructose 6-phosphate + ATP => ADP + D-Fructose 1,6-bisphosphate; rate law Michaelis-Menten; pH 7, 37 °C; concentration(D-Fructose 6-phosphate) 0.01 M, concentration(ATP) 1e-05 to 0.002 M, Km(ATP) 1.4e-05 ± 2e-06 M, Vmax 3.333e-06 ± 1.5e-06 katal g^-1
  D-Fructose 6-phosphate + ATP => D-Fructose 1,6-bisphosphate + ADP; rate law Michaelis-Menten; pH 8.4, 30 °C; concentration(ATP) 0.0006 M, concentration(D-Fructose 6-phosphate) 0.0001 to 0.0006 M, Km(D-Fructose 6-phosphate) 0.00018 M
Rattus norvegicus: 6-phosphofructokinase (EC 2.7.1.11). Source: The stimulus-secretion coupling of glucose-induced insulin release. Fasting-induced adaptation of key glycolytic enzymes in isolated islets (PMID 130379).
  ATP + D-Fructose 6-phosphate => D-Fructose 1,6-bisphosphate + ADP; tissue pancreatic islet; specific enz. activity 7.194e-08 ± 8.889e-09 mol s^-1 g^-1, concentration(D-Fructose 6-phosphate) 0.003 M, concentration(ATP) 0.0003 M
  D-Fructose 6-phosphate + ATP => ADP + D-Fructose 1,6-bisphosphate; tissue pancreatic islet; specific enz. activity 2.639e-08 ± 3.889e-09 mol s^-1 g^-1, concentration(ATP) 0.003 M, concentration(D-Fructose 6-phosphate) 0.003 M
  D-Fructose 6-phosphate + ATP => D-Fructose 1,6-bisphosphate + ADP; tissue pancreatic islet; concentration(ATP) 0.003 M, concentration(D-Fructose 6-phosphate) 0.003 M, specific enz. activity 8.056e-09 ± 1.667e-09 mol s^-1 g^-1
  D-Fructose 6-phosphate + ATP => ADP + D-Fructose 1,6-bisphosphate; tissue pancreatic islet; concentration(D-Fructose 6-phosphate) 0.003 M, specific enz. activity 4.722e-08 ± 8.611e-09 mol s^-1 g^-1, concentration(ATP) 0.0003 M
  D-Fructose 6-phosphate + ATP => ADP + D-Fructose 1,6-bisphosphate; tissue pancreatic islet; specific enz. activity 2.611e-08 ± 4.444e-09 mol s^-1 g^-1, concentration(ATP) 0.0003 M, concentration(D-Fructose 6-phosphate) 0.003 M, concentration(AMP) 0.0001 M
  D-Fructose 6-phosphate + ATP => D-Fructose 1,6-bisphosphate + ADP; tissue pancreatic islet; concentration(ATP) 0.003 M, specific enz. activity 1.972e-08 ± 5.833e-09 mol s^-1 g^-1, concentration(AMP) 0.0001 M, concentration(D-Fructose 6-phosphate) 0.003 M
  D-Fructose 6-phosphate + ATP => D-Fructose 1,6-bisphosphate + ADP; tissue pancreatic islet; concentration(D-Fructose 6-phosphate) 0.003 M, concentration(AMP) 0.0001 M, concentration(ATP) 0.003 M, specific enz. activity 6.111e-08 ± 1.083e-08 mol s^-1 g^-1
  ATP + D-Fructose 6-phosphate => ADP + D-Fructose 1,6-bisphosphate; tissue pancreatic islet; concentration(ATP) 0.0003 M, specific enz. activity 7.722e-08 ± 2.167e-08 mol s^-1 g^-1, concentration(D-Fructose 6-phosphate) 0.003 M, concentration(AMP) 0.0001 M
Rattus norvegicus: 6-phosphofructokinase (EC 2.7.1.11). Source: Long-term control on renal carbohydrate metabolism--II. Effect of starve-feed cycles on renal tubule glycolysis (PMID 2523273).
  D-Fructose 6-phosphate + ATP => D-Fructose 1,6-bisphosphate + ADP; tissue renal tubule; rate law Michaelis-Menten; pH 7, 25 °C; concentration(ATP) 0.0015 M, concentration(unknown compound) 0.225 mg/ml, Vmax 3.478e-07 ± 3.1e-08 katal g^-1, Vmax/Km(D-Fructose 6-phosphate) 1.317e-05 ± 1.167e-06 katal M^-1 g^-1, Vmax/Km(D-Fructose 6-phosphate) 0.0002382 ± 2.133e-05 katal M^-1 g^-1, Km(D-Fructose 6-phosphate) 0.00146 ± 0.00013 M, concentration(D-Fructose 6-phosphate) 0.00025 to 0.005 M
  D-Fructose 6-phosphate + ATP => ADP + D-Fructose 1,6-bisphosphate; tissue renal tubule; rate law Michaelis-Menten; pH 7, 25 °C; Vmax/Km(D-Fructose 6-phosphate) 4.433e-05 ± 3.5e-06 katal M^-1 g^-1, concentration(unknown compound) 0.225 mg/ml, concentration(D-Fructose 6-phosphate) 0.00025 to 0.005 M, Vmax/Km(D-Fructose 6-phosphate) 0.0003982 ± 3.317e-05 katal M^-1 g^-1, Vmax 3.065e-07 ± 2.167e-08 katal g^-1, concentration(ATP) 0.0015 M, Km(D-Fructose 6-phosphate) 0.00077 ± 6e-05 M
  ATP + D-Fructose 6-phosphate => ADP + D-Fructose 1,6-bisphosphate; tissue renal tubule; rate law Michaelis-Menten; pH 7, 25 °C; Km(D-Fructose 6-phosphate) 0.00236 ± 0.00023 M, Vmax 3.365e-07 ± 3.317e-08 katal g^-1, Vmax/Km(D-Fructose 6-phosphate) 0.0001425 ± 1.417e-05 katal M^-1 g^-1, concentration(D-Fructose 6-phosphate) 0.00025 to 0.005 M, concentration(unknown compound) 0.225 mg/ml, concentration(ATP) 0.0015 M, Vmax/Km(D-Fructose 6-phosphate) 4.833e-06 ± 5e-07 katal M^-1 g^-1
  ATP + D-Fructose 6-phosphate => ADP + D-Fructose 1,6-bisphosphate; tissue renal tubule; rate law Michaelis-Menten; pH 7, 25 °C; Vmax 3.468e-07 ± 1.467e-08 katal g^-1, concentration(ATP) 0.0015 M, concentration(unknown compound) 0.225 mg/ml, Vmax/Km(D-Fructose 6-phosphate) 0.0001088 ± 4.167e-06 katal M^-1 g^-1, concentration(D-Fructose 6-phosphate) 0.00025 to 0.005 M, Km(D-Fructose 6-phosphate) 0.00349 ± 0.00013 M, Vmax/Km(D-Fructose 6-phosphate) 2.667e-06 ± 1.667e-07 katal M^-1 g^-1
  D-Fructose 6-phosphate + ATP => D-Fructose 1,6-bisphosphate + ADP; tissue renal tubule; rate law Michaelis-Menten; pH 7, 25 °C; Vmax/Km(D-Fructose 6-phosphate) 1.367e-05 ± 1.167e-06 katal M^-1 g^-1, concentration(D-Fructose 6-phosphate) 0.00025 to 0.005 M, Vmax/Km(D-Fructose 6-phosphate) 0.0001627 ± 1.417e-05 katal M^-1 g^-1, Vmax 3.11e-07 ± 2.717e-08 katal g^-1, Km(D-Fructose 6-phosphate) 0.00191 ± 0.00017 M, concentration(ATP) 0.0015 M, concentration(unknown compound) 0.225 mg/ml
Rattus norvegicus: 6-phosphofructokinase (EC 2.7.1.11). Source: Regulation of fructose 2,6-bisphosphate concentration in white adipose tissue (PMID 2983673).
  ATP + D-Fructose 6-phosphate => D-Fructose 1,6-bisphosphate + ADP; tissue epididymal fat pad; inhibited by sn-Glycerol 3-phosphate; rate law Inhibition; pH 7.1, 25 °C; Ki(sn-Glycerol 3-phosphate) 0.0003 M
  D-Fructose 6-phosphate + ATP => ADP + D-Fructose 1,6-bisphosphate; tissue adipocyte; activated by Fructose 2,6-bisphosphate; rate law Activation; pH 7.1, 25 °C; concentration(ATP) 0.005 M, Activation constant(Fructose 2,6-bisphosphate) 4e-06 M, concentration(D-Fructose 6-phosphate) 0.0001 M, concentration(Fructose 2,6-bisphosphate) 0 to 5e-05 M
  D-Fructose 6-phosphate + ATP => D-Fructose 1,6-bisphosphate + ADP; tissue adipocyte; inhibited by sn-Glycerol 3-phosphate; rate law Inhibition; pH 7.1, 25 °C; Ki(sn-Glycerol 3-phosphate) 0.0003 M
Rattus norvegicus: 6-phosphofructokinase (EC 2.7.1.11). Source: Glucose metabolism in the superovulated rat ovary in vitro. Effects of luteinizing hormone and the role of glucose metabolism in steroidogenesis (PMID 4240707).
  D-Fructose 6-phosphate + ATP => ADP + D-Fructose 1,6-bisphosphate; tissue ovary; activated by 3',5'-Cyclic AMP; rate law Activation; pH 7.4, 37 °C; Vmax 1.623e-06 ± 1.833e-08 katal g^-1, concentration(ATP) 0.0002 M, concentration(D-Fructose 6-phosphate) 0.0003 M, Km(3',5'-Cyclic AMP) 3e-06 M
Rattus norvegicus: 6-phosphofructokinase (EC 2.7.1.11). Source: Effects of AMP and fructose 2,6-bisphosphate on fluxes between glucose 6-phosphate and triose-phosphate in renal cortical extracts (PMID 8396135).
  ATP + D-Fructose 6-phosphate => ADP + D-Fructose 1,6-bisphosphate; tissue kidney; inhibited by AMP; pH 7.4, 35 °C; Km(D-Fructose 6-phosphate) 0.00016 M, concentration(D-Fructose 6-phosphate) 0 to 0.001 M, concentration(ATP) 0.00025 M, Hill coefficient(D-Fructose 6-phosphate) 1.92, Vmax 1.8e-06 ± 1e-07 M s^-1 g^-1, concentration(AMP) 1e-05 M
  D-Fructose 6-phosphate + ATP => D-Fructose 1,6-bisphosphate + ADP; tissue kidney; inhibited by D-Fructose 2,6-bisphosphate; pH 7.4, 35 °C; concentration(D-Fructose 2,6-bisphosphate) 1e-05 M, Km(D-Fructose 6-phosphate) 8.1e-05 M, concentration(ATP) 0.00025 M, concentration(D-Fructose 6-phosphate) 0 to 0.001 M, Hill coefficient(D-Fructose 2,6-bisphosphate) 1.92, Vmax 1.783e-06 M s^-1 g^-1
  D-Fructose 6-phosphate + ATP => D-Fructose 1,6-bisphosphate + ADP; tissue kidney; inhibited by AMP, D-Fructose 2,6-bisphosphate; pH 7.4, 35 °C; Vmax 2.1e-06 ± 1.5e-07 M s^-1 g^-1, concentration(D-Fructose 2,6-bisphosphate) 1e-05 M, Hill coefficient(D-Fructose 6-phosphate) 1.92, concentration(D-Fructose 6-phosphate) 0 to 0.001 M, concentration(AMP) 1e-05 M, Km(D-Fructose 6-phosphate) 8.5e-05 ± 6e-06 M, concentration(ATP) 0.00025 M
  ATP + D-Fructose 6-phosphate => ADP + D-Fructose 1,6-bisphosphate; tissue kidney; pH 7.4, 35 °C; Vmax 1.717e-06 M s^-1 g^-1, Km(D-Fructose 6-phosphate) 0.000197 M, Hill coefficient(D-Fructose 6-phosphate) 1.92, concentration(D-Fructose 6-phosphate) 0 to 0.001 M, concentration(ATP) 0.00025 M
Rattus norvegicus: 6-phosphofructokinase (EC 2.7.1.11), Pfkl (P30835). Source: Control analysis of rat liver glycolysis under different glucose concentrations. The substrate approach and the role of glucokinase (PMID 1435758).
  ATP + D-Fructose 6-phosphate => D-Fructose 1,6-bisphosphate + ADP; tissue liver; activated by D-Fructose 2,6-bisphosphate; rate law Uni-Uni Reversible using Haldane relationship; pH 7.4, 35 °C; concentration(ATP) 0.001 M, concentration(D-Fructose 2,6-bisphosphate) 1.5e-05 M, Km(D-Fructose 6-phosphate) 0.0001 M, Keq 1000, Km(D-Fructose 1,6-bisphosphate) 0.0002 M, Vmax 8.333e-07 mol s^-1 g^-1
Rattus norvegicus: 6-phosphofructokinase (EC 2.7.1.11), Pfkl (P30835). Source: Isoenzymes of phosphofructokinase in the rat. Demonstration of the three non-identical subunits by biochemical, immunochemical and kinetic studies (PMID 2931076).
  D-Fructose 6-phosphate + ATP => ADP + D-Fructose 1,6-bisphosphate; tissue liver; rate law Hill Cooperativity; pH 7.35, 37 °C; concentration(D-Fructose 6-phosphate) 0 to 0.005 M, S_half(D-Fructose 6-phosphate) 0.0009 to 0.0023 M, Hill coefficient(D-Fructose 6-phosphate) 2, concentration(ATP) 0.00025 to 0.0026 M
  D-Fructose 6-phosphate + ATP => D-Fructose 1,6-bisphosphate + ADP; tissue liver; inhibited by Citrate; concentration(D-Fructose 6-phosphate) 0.0005 to 0.001 M, IC50(Citrate) 0.00018 M, concentration(ATP) 0.0005 M
  ATP + D-Fructose 6-phosphate => ADP + D-Fructose 1,6-bisphosphate; tissue liver; activated by D-Fructose 2,6-bisphosphate; concentration(ATP) 0.001 M, EC50(D-Fructose 2,6-bisphosphate) 0.0001 M, concentration(D-Fructose 2,6-bisphosphate) 0 to 0.001 M, concentration(D-Fructose 6-phosphate) 0.0003 M
Rattus norvegicus: 6-phosphofructokinase (EC 2.7.1.11), Pfkl (P30835). Source: Rat liver phosphofructokinase. Purification and characterization of its reaction mechanism (PMID 4279251).
  D-Fructose 1,6-bisphosphate + ADP => D-Fructose 6-phosphate + ATP; tissue liver; rate law Sequential ordered Bi Bi; pH 8, 30 °C; Km(ADP) 0.00014 M, Km(D-Fructose 1,6-bisphosphate) 0.000427 M, Kd(D-Fructose 1,6-bisphosphate) 0.0016 M
  D-Fructose 6-phosphate + ATP => ADP + D-Fructose 1,6-bisphosphate; tissue liver; rate law Noncompetitive product inhibition; pH 8, 30 °C; concentration(ADP) 0 to 0.00052 M, Ki(ADP) 0.00052 M, concentration(D-Fructose 6-phosphate) 0.000123 M, concentration(ATP) 0 to 0.0006 M, Ki(ADP) 0.00036 M
  ATP + D-Fructose 6-phosphate => D-Fructose 1,6-bisphosphate + ADP; tissue liver; rate law Noncompetitive product inhibition; pH 8, 30 °C; Ki(ADP) 0.00034 M, concentration(ATP) 0 to 0.0006 M, concentration(ADP) 0 to 0.00053 M, Ki(ADP) 0.00051 M, concentration(D-Fructose 6-phosphate) 0.000701 M
  D-Fructose 6-phosphate + ATP => ADP + D-Fructose 1,6-bisphosphate; tissue liver; rate law Noncompetitive product inhibition; pH 8, 30 °C; Ki(ADP) 0.00037 M, concentration(D-Fructose 6-phosphate) 0 to 0.0024 M, Ki(ADP) 0.00032 M, concentration(ADP) 0 to 0.00033 M, concentration(ATP) 4.8e-05 M
  D-Fructose 6-phosphate + ATP => D-Fructose 1,6-bisphosphate + ADP; tissue liver; rate law Uncompetitive product inhibition; pH 8, 30 °C; concentration(ATP) 0.000158 M, concentration(ADP) 0 to 0.00026 M, concentration(D-Fructose 6-phosphate) 0 to 0.0024 M, Ki(ADP) 0.00016 M
  ATP + D-Fructose 6-phosphate => D-Fructose 1,6-bisphosphate + ADP; tissue liver; rate law Noncompetitive product inhibition; pH 8, 30 °C; Ki(D-Fructose 1,6-bisphosphate) 0.007 M, concentration(D-Fructose 1,6-bisphosphate) 0 to 0.00344 M, concentration(ATP) 0 to 0.0006 M, concentration(D-Fructose 6-phosphate) 0.00013 M, Ki(D-Fructose 1,6-bisphosphate) 0.0077 M
  D-Fructose 6-phosphate + ATP => ADP + D-Fructose 1,6-bisphosphate; tissue liver; rate law Competitive product inhibition; pH 8, 30 °C; concentration(ATP) 3.5e-05 M, concentration(D-Fructose 6-phosphate) 0 to 0.0024 M, concentration(D-Fructose 1,6-bisphosphate) 0 to 0.00816 M, Ki(D-Fructose 1,6-bisphosphate) 0.00203 M
  ATP + D-Fructose 6-phosphate => D-Fructose 1,6-bisphosphate + ADP; tissue liver; rate law Competitive product inhibition; pH 8, 30 °C; Ki(D-Fructose 1,6-bisphosphate) 0.00239 M, concentration(D-Fructose 6-phosphate) 0 to 0.0024 M, concentration(ATP) 0.00033 M, concentration(D-Fructose 1,6-bisphosphate) 0 to 0.00408 M
  ADP + D-Fructose 1,6-bisphosphate => ATP + D-Fructose 6-phosphate; tissue liver; rate law Competitive product inhibition; pH 8, 30 °C; concentration(D-Fructose 6-phosphate) 0 to 3.32e-05 M, Ki(D-Fructose 6-phosphate) 1.9e-05 M, concentration(D-Fructose 1,6-bisphosphate) 0 to 0.002 M
Rattus norvegicus: 6-phosphofructokinase (EC 2.7.1.11), Pfkl (P30835). Source: Role of fructose 2,6-bisphosphate in the regulation of glycolysis and gluconeogenesis in chicken liver (PMID 6312891).
  ATP + D-Fructose 6-phosphate => D-Fructose 1,6-bisphosphate + ADP; tissue hepatocyte; activated by D-Fructose 2,6-bisphosphate; pH 7.1, 30 °C; specific enz. activity 0.0003 katal g^-1, concentration(ATP) 0.003 M, Activation constant(D-Fructose 2,6-bisphosphate) 2.7e-05 M, concentration(D-Fructose 1,6-bisphosphate) 0.0001 M, concentration(D-Fructose 2,6-bisphosphate) 0 to 5e-06 M
Rattus norvegicus: 6-phosphofructokinase (EC 2.7.1.11), Pfkm (P47858). Source: Isoenzymes of phosphofructokinase in the rat. Demonstration of the three non-identical subunits by biochemical, immunochemical and kinetic studies (PMID 2931076).
  ATP + D-Fructose 6-phosphate => ADP + D-Fructose 1,6-bisphosphate; tissue muscle; rate law Hill Cooperativity; pH 7.35, 37 °C; concentration(ATP) 0.00025 to 0.0026 M, concentration(D-Fructose 6-phosphate) 0 to 0.005 M, Hill coefficient(D-Fructose 6-phosphate) 1 to 2, S_half(D-Fructose 6-phosphate) 0.0006 to 0.001 M
  D-Fructose 6-phosphate + ATP => D-Fructose 1,6-bisphosphate + ADP; tissue muscle; inhibited by Citrate; concentration(D-Fructose 6-phosphate) 0.0005 to 0.001 M, IC50(Citrate) 0.00013 M, concentration(ATP) 0.0005 M
  ATP + D-Fructose 6-phosphate => D-Fructose 1,6-bisphosphate + ADP; tissue muscle; activated by D-Fructose 2,6-bisphosphate; concentration(D-Fructose 2,6-bisphosphate) 0 to 0.001 M, concentration(ATP) 0.001 M, EC50(D-Fructose 2,6-bisphosphate) 1e-05 M, concentration(D-Fructose 6-phosphate) 0.0003 M
Rattus norvegicus: 6-phosphofructokinase (EC 2.7.1.11), Pfkm (P47858). Source: Effects of insulin and work on fructose 2,6-bisphosphate content and phosphofructokinase activity in perfused rat hearts (PMID 2950095).
  D-Fructose 6-phosphate + ATP => ADP + D-Fructose 1,6-bisphosphate; tissue heart muscle; pH 7.2, 25 °C; concentration(D-Fructose 6-phosphate) 0 to 0.001 M, Km(D-Fructose 6-phosphate) 0.001 M, concentration(unknown compound) 2.5e-07 katal l^-1
  D-Fructose 6-phosphate + ATP => ADP + D-Fructose 1,6-bisphosphate; tissue heart muscle; activated by D-Fructose 2,6-bisphosphate; rate law Michaelis-Menten; pH 7.2, 25 °C; concentration(D-Fructose 6-phosphate) 0 to 0.001 M, Km(D-Fructose 6-phosphate) 6e-05 M, concentration(D-Fructose 2,6-bisphosphate) 2.5e-06 to 5e-06 M, concentration(unknown compound) 2.5e-07 katal l^-1
  D-Fructose 6-phosphate + ATP => ADP + D-Fructose 1,6-bisphosphate; tissue heart muscle; activated by D-Fructose 2,6-bisphosphate; rate law Activation; pH 7.2, 25 °C; concentration(unknown compound) 2.5e-07 katal l^-1, concentration(D-Fructose 6-phosphate) 2.5e-05 to 0.0001 M, concentration(D-Fructose 2,6-bisphosphate) 2.5e-07 to 8e-06 M, Km(D-Fructose 2,6-bisphosphate) 1e-06 to 1.3e-06 M
Rattus norvegicus: 6-phosphofructokinase (EC 2.7.1.11), Pfkm (P47858), Pfkl (P30835), Pfkp (P47860). Source: Rat liver phosphofructokinase. Purification and characterization of its reaction mechanism (PMID 4279251).
  ATP + D-Fructose 6-phosphate => ADP + D-Fructose 1,6-bisphosphate; tissue liver; rate law Sequential ordered Bi Bi; pH 8, 30 °C; Km(ATP) 0.000111 M, Vmax 0.001448 katal g^-1, concentration(D-Fructose 6-phosphate) 0 to 0.0024 M, Kd(D-Fructose 6-phosphate) 1.2e-05 M, concentration(ATP) 0 to 0.0006 M, Km(D-Fructose 6-phosphate) 7.7e-05 M
Rattus norvegicus: 6-phosphofructokinase (EC 2.7.1.11), Pfkp (P47860). Source: Isoenzymes of phosphofructokinase in the rat. Demonstration of the three non-identical subunits by biochemical, immunochemical and kinetic studies (PMID 2931076).
  D-Fructose 6-phosphate + ATP => D-Fructose 1,6-bisphosphate + ADP; tissue brain; rate law Hill Cooperativity; pH 7.35, 37 °C; Hill coefficient(D-Fructose 6-phosphate) 2 to 2.6, concentration(ATP) 0.00025 to 0.0026 M, S_half(D-Fructose 6-phosphate) 0.0014 to 0.0027 M, concentration(D-Fructose 6-phosphate) 0 to 0.005 M
  D-Fructose 6-phosphate + ATP => D-Fructose 1,6-bisphosphate + ADP; tissue brain; inhibited by Citrate; concentration(ATP) 0.0005 M, IC50(Citrate) 8e-05 M, concentration(D-Fructose 6-phosphate) 0.0005 to 0.001 M
  D-Fructose 6-phosphate + ATP => ADP + D-Fructose 1,6-bisphosphate; tissue brain; activated by D-Fructose 2,6-bisphosphate; concentration(D-Fructose 6-phosphate) 0.0003 M, concentration(D-Fructose 2,6-bisphosphate) 0 to 0.001 M, concentration(ATP) 0.001 M, EC50(D-Fructose 2,6-bisphosphate) 0.0001 M
Rattus norvegicus: 6-phosphofructokinase (EC 2.7.1.11), Pfkp (P47860). Source: Purification and kinetic properties of phosphofructokinase from dental pulps of rat incisors (PMID 2933017).
  ATP + D-Fructose 6-phosphate => ADP + D-Fructose 1,6-bisphosphate; tissue dental pulp; rate law Michaelis-Menten; pH 8.4, 30 °C; concentration(D-Fructose 6-phosphate) 0.001 M, concentration(ATP) 0.0002 to 0.0008 M, Km(ATP) 5e-05 M
  D-Fructose 6-phosphate + ATP => D-Fructose 1,6-bisphosphate + ADP; tissue dental pulp; rate law Hill Cooperativity; pH 7.6, 30 °C; concentration(ATP) 0.002 M, Hill coefficient(D-Fructose 6-phosphate) 1.4, concentration(D-Fructose 6-phosphate) 0 to 0.00201 M
Rattus norvegicus: 6-phosphofructokinase (EC 2.7.1.11), Pfkp (P47860), Pfkl (P30835), Pfkm (P47858). Source: Effect of experimental hypothyroidism on the control of 6-phosphofructo-1-kinase activity in rat jejunal mucosa (PMID 1477143).
  D-Fructose 6-phosphate + ATP => D-Fructose 1,6-bisphosphate + ADP; tissue jejunum; activated by Mg2+; S_half(D-Fructose 6-phosphate) 0.00058 M, concentration(Mg2+) 0.002 M, concentration(ATP) 0.0025 M, concentration(D-Fructose 6-phosphate) 0 to 0.002 M
Rattus norvegicus: 6-phosphofructokinase (EC 2.7.1.11), Pfkp (P47860), Pfkm (P47858), Pfkl (P30835). Source: Effect of experimental hypothyroidism on the control of 6-phosphofructo-1-kinase activity in rat jejunal mucosa (PMID 1477143).
  D-Fructose 6-phosphate + ATP => ADP + D-Fructose 1,6-bisphosphate; tissue jejunum; activated by Mg2+; concentration(ATP) 0.0025 M, concentration(D-Fructose 6-phosphate) 0 to 0.002 M, S_half(D-Fructose 6-phosphate) 0.00042 M, concentration(Mg2+) 0.002 M
Ricinus communis: 6-phosphofructokinase (EC 2.7.1.11). Source: Characterization of ATP-Dependent Fructose 6-Phosphate 1-Phosphotransferase Isozymes from Leaf and Endosperm Tissues of Ricinus communis (PMID 16667239).
  ATP + D-Fructose 6-phosphate => ADP + D-Fructose 1,6-bisphosphate; tissue leaf; rate law Hill Cooperativity; pH 7, 25 °C; S_half(ATP) 8.7e-06 M, Hill coefficient(ATP) 0.9, concentration(D-Fructose 6-phosphate) 0.001 M
  ATP + D-Fructose 6-phosphate => ADP + D-Fructose 1,6-bisphosphate; tissue leaf; rate law Hill Cooperativity; pH 7, 25 °C; S_half(ATP) 1.25e-05 M, Hill coefficient(ATP) 1, concentration(D-Fructose 6-phosphate) 0.001 M
  ATP + D-Fructose 6-phosphate => D-Fructose 1,6-bisphosphate + ADP; tissue leaf; rate law Hill Cooperativity; pH 7, 25 °C; Hill coefficient(D-Fructose 6-phosphate) 0.9, concentration(ATP) 0.0002 M, S_half(D-Fructose 6-phosphate) 1.6e-05 M
  D-Fructose 6-phosphate + ATP => D-Fructose 1,6-bisphosphate + ADP; tissue leaf; rate law Hill Cooperativity; pH 7, 25 °C; S_half(D-Fructose 6-phosphate) 0.0004 M, Hill coefficient(D-Fructose 6-phosphate) 2.2, concentration(ATP) 0.0002 M
  D-Fructose 6-phosphate + ATP => ADP + D-Fructose 1,6-bisphosphate; tissue leaf; rate law Hill Cooperativity; pH 8, 25 °C; Hill coefficient(D-Fructose 6-phosphate) 1, concentration(ATP) 0.0002 M, S_half(D-Fructose 6-phosphate) 2.8e-05 M
  ATP + D-Fructose 6-phosphate => ADP + D-Fructose 1,6-bisphosphate; tissue leaf; rate law Hill Cooperativity; pH 8, 25 °C; Hill coefficient(D-Fructose 6-phosphate) 0.7, S_half(D-Fructose 6-phosphate) 0.0002 M, concentration(ATP) 0.0002 M
  D-Fructose 6-phosphate + ATP => D-Fructose 1,6-bisphosphate + ADP; tissue leaf; inhibited by Phosphoenolpyruvate; IC50(Phosphoenolpyruvate) 5e-05 M, concentration(D-Fructose 6-phosphate) 0.002 M, concentration(ATP) 0.001 M
  ATP + D-Fructose 6-phosphate => ADP + D-Fructose 1,6-bisphosphate; tissue leaf; inhibited by 2-Phospho-D-glycerate; concentration(ATP) 0.001 M, IC50(2-Phosphoglycerate) 0.0009 M, concentration(D-Fructose 6-phosphate) 0.002 M
  ATP + D-Fructose 6-phosphate => ADP + D-Fructose 1,6-bisphosphate; tissue leaf; inhibited by 2-Phosphoglycolate; concentration(ATP) 0.001 M, IC50(Phosphoglycolate) 0.00025 M, concentration(D-Fructose 6-phosphate) 0.002 M
Saccharomyces cerevisiae: 6-phosphofructokinase (EC 2.7.1.11).
  D-Fructose 6-phosphate + ATP => ADP + D-Fructose 1,6-bisphosphate; rate law Hill Cooperativity; pH 6.6, 25 °C; Vmax 0.0001205 katal l^-1, concentration(ATP) 0.003 M, concentration(D-Fructose 6-phosphate) 0 to 0.003 M, Hill coefficient(D-Fructose 6-phosphate) 2.7, concentration(AMP) 0.001 M, S_half(D-Fructose 6-phosphate) 0.00051 M
  D-Fructose 6-phosphate + ATP => D-Fructose 1,6-bisphosphate + ADP; rate law Hill Cooperativity; pH 6.6, 25 °C; concentration(ATP) 0.0003 M, S_half(D-Fructose 6-phosphate) 0.0003 M, concentration(AMP) 0.001 M, Vmax 9.567e-05 katal l^-1, Hill coefficient(D-Fructose 6-phosphate) 2.5, concentration(D-Fructose 6-phosphate) 0 to 0.003 M
  ATP + D-Fructose 6-phosphate => D-Fructose 1,6-bisphosphate + ADP; rate law Allosteric symmetry model (Monod, Wyman, Changeux); pH 6.6, 25 °C; concentration(D-Fructose 6-phosphate) 0.0003 M, concentration(ATP) 0 to 0.003 M, Vmax 0.0001033 katal l^-1, concentration(D-Fructose 2,6-bisphosphate) 2e-05 M, S_half(ATP) 0.00027 M, Hill coefficient(ATP) 8, S_half(ATP) 0.00057 M, S_half(ATP) 3e-05 M, unknown 0.02
Saccharomyces cerevisiae: 6-phosphofructokinase (EC 2.7.1.11), PFK1 (P16861).
  ATP + D-Fructose 6-phosphate => D-Fructose 1,6-bisphosphate + ADP; rate law Michaelis-Menten; recombinant; pH 6.5, 30 °C; concentration(D-Fructose 6-phosphate) 0.003 M, kcat 3.19 ± 0.07015 s^-1, concentration(unknown compound) 6.77e-09 M, Km(ATP) 8.309e-06 ± 1.18e-06 M, concentration(ATP) 0 to 0.001 M

Reaction: ATP + D-Fructose 6-phosphate <-> ADP + D-Fructose 1,6-bisphosphate (SABIO-RK)